# Nr4a1 (nuclear receptor subfamily 4, group A, member 1)

Organism: Mus musculus
Source: TRRUST v2
Content: regulatory links found by sentence-based text mining and checked by hand

Activated targets (3):
- Cyp21a1 (cytochrome P450, family 21, subfamily a, polypeptide 1): PMID 7623827, 8380897
- Fasl (Fas ligand): PMID 12707336
- Nkx2-5 (NK2 homeobox 5): PMID 21152044

Repressed targets (3):
- Edn1 (endothelin 1): PMID 25284689
- Kcnb1 (potassium voltage gated channel, Shab-related subfamily, member 1): PMID 16972792
- Prmt1 (protein arginine N-methyltransferase 1): PMID 19095693

Targets, direction not stated (4):
- Ar (androgen receptor): PMID 22761936
- Hsd3b1 (hydroxy-delta-5-steroid dehydrogenase, 3 beta- and steroid delta-isomerase 1): PMID 25092869
- Prl (prolactin): PMID 8380897
- Serpine1 (serine (or cysteine) peptidase inhibitor, clade E, member 1): PMID 15361354
